Pathway figure: RB1-related pathways in tumorigenesis
Paper: Conditional haploinsufficiency of the retinoblastoma tumor suppressor gene. Charles A Ishak, et al. Mol Cell Oncol. 2015 Jan-Mar;2(1):e968069. PMC4905237, F1
Possible Homo sapiens genes, matched automatically to the figure's text: TP53, RB1, PDXP

Caption: RB1-related pathways in tumorigenesis. (A) Loss of heterozygosity (LOH) model in which the remaining wild-type retinoblastoma susceptibility gene (RB1) allele is eliminated and the nullizygous state contributes to malignancy. The disease sites in humans and mice where this paradigm is most relevant are depicted at the bottom. (B) Conditional haploinsufficiency model in which loss of one RB1 allele contributes to chromosomal instability (CIN). Further loss of tumor protein p53 function is conducive to tumorigenesis in this paradigm and the cancer types consistent with this pathway are indicated.
